Reaction: succinate (MNXM25) = fumarate (MNXM737340) + 2 e(-) (MNXM861)
Not balanced or not checked.
Compounds:
- succinate (MNXM25; chebi:30031), C4H4O4, charge -2, SMILES O=C([O-])CCC(=O)[O-]
- fumarate (MNXM737340; chebi:29806), C4H2O4, charge -2, SMILES O=C([O-])/C=C/C(=O)[O-]
- e(-) (MNXM861; chebi:10545)

The same reaction in each source database:
- MetaCyc: fumarate + 2 H+ + 2 E- => succinate
- ModelSEED: 2 H+ + Fumarate + 2 e- = Succinate

Names: RXN0-5245.c; RXN0-5245; rxn1432_p; rxn1432_v

Source identifiers: MetaCyc RXN0-5245, ModelSEED rxn26154, ModelSEED rxn32440, ModelSEED rxn32463
MetaNetX MNXR123230
